enabled by YLR278C Scer
GO-CAM causal activity model. Organism: Saccharomyces cerevisiae S288C.

Activities:
1. , enabled by YLR278C [no data found: GO_REF:0000015]
   occurs in: nucleus [PMID 14562095]
   part of: biological_process [GO_REF:0000015]

Gene products: YLR278C